Different modes of ADAM modulation of the Notch pathway
ADAM Proteases: Ligand Processing and Modulation of the Notch Pathway. Anna Zolkiewska. Cell Mol Life Sci. ;65(13):2056-2068. PMC2674646, F1

Different modes of ADAM modulation of the Notch pathway. A, Ligand binding induces Notch cleavage by an ADAM protease at the S2 site, followed by γ-secretase cleavage at the S3/S4 site and release of the NICD from the membrane in a signal-receiving cell. B, Ligand shedding by an ADAM in a signal-sending cell down-regulates Notch signaling in a signal-receiving cell. C, Ligand shedding by an ADAM relieves cis-inhibition of Notch and makes Notch available for interactions with ligands in trans. D, After ADAM cleavage, the transmembrane fragment of the ligand is processed by γ-secretase, and the intracellular domain released from the membrane may act as a signaling molecule.

Candidate Homo sapiens genes, from OCR of the figure and alias matching: NOTCH2, NOTCH1, NOTCH4, NOTCH3
